MNXR198060: taxoid 7beta-hydroxylase

Reaction: reduced [NADPH--hemoprotein reductase] + taxusin + O2 = oxidized [NADPH--hemoprotein reductase] + 7beta-hydroxytaxusin + H2O
Not balanced or not checked.
Compounds:
- reduced [NADPH--hemoprotein reductase] (MNXM1090405; rheaG:11964)
- taxusin (MNXM5939; chebi:63664), C28H40O8, charge 0, SMILES C=C1[C@@H](OC(C)=O)CC[C@]2(C)[C@@H]1C[C@@H]1C[C@H](OC(C)=O)C(C)=C([C@@H](OC(C)=O)[C@@H]2OC(C)=O)C1(C)C
- O2 (MNXM735438; chebi:15379), O2, charge 0, SMILES O=O
- oxidized [NADPH--hemoprotein reductase] (MNXM1090406; rheaG:11965)
- 7beta-hydroxytaxusin (MNXM5583; chebi:63665), C28H40O9, charge 0, SMILES C=C1[C@@H](OC(C)=O)C[C@H](O)[C@]2(C)[C@@H]1C[C@@H]1C[C@H](OC(C)=O)C(C)=C([C@@H](OC(C)=O)[C@@H]2OC(C)=O)C1(C)C
- H2O (WATER; mnx:WATER), H2O, charge 0, SMILES [H]O[H]
EC numbers: 1.14.14.182 (taxoid 7beta-hydroxylase)

The same reaction in each source database:
- Rhea 31975: taxusin + reduced [NADPH--hemoprotein reductase] + O2 = 7beta-hydroxytaxusin + oxidized [NADPH--hemoprotein reductase] + H2O + H(+)
